Pathway figure: AB uptake and degradation in AD
Paper: Role of peroxisome proliferator-activated receptor alpha in neurodegenerative diseases and other neurological disorders: Clinical application prospects. Zijun Wu, et al. Neural Regen Res. 2026 Apr;21(4). PMC12407531, F3
Candidate Homo sapiens genes, from OCR of the figure and alias matching: RXRA, CTSB, CTSD, TFEB, IDE, LAMP2, ADAM10, LDLR
Candidate Mus musculus genes, from OCR of the figure and alias matching: Ad, Rxra, Ctsb, Ctsd, Tfeb, Ide, Lamp2, Adam10, Ldlr

Caption: Aβ uptake and degradation in AD.In the hippocampus of patients with AD, gemfibrozil treatment can recruit microglia and astrocytes to Aβ plaques and promote the endocytosis of Aβ in A2 astrocytes. Additionally, gemfibrozil enhances the degradation of Aβ in astrocytes through the autophagy-lysosome pathway. Created with BioRender.com. Aβ: Amyloid-beta; AD: Alzheimer’s disease; ADAM10: A disintegrin and metalloproteinase 10; APP: amyloid precursor protein; CtsB: cathepsin B; CtsD: cathepsin D; IDE: insulin-degrading enzyme; LAMP2: lysosome-associated membrane protein 2; LDLR: low-density lipoprotein receptor; RXRα: retinoid X receptor; sAPPα: soluble amyloid precursor protein alpha; TFEB: transcription factor EB; TPP1: tripeptidyl peptidase 1
